Networks of Ingenuity Canonical Pathways results of mRNA of APP/PS1 and SAMP8 mice brain tissues
Alcohol Extracts From Ganoderma lucidum Delay the Progress of Alzheimer’s Disease by Regulating DNA Methylation in Rodents. Guoxiao Lai, et al. Front Pharmacol. 2019;10:272. PMC6444160, F6

The networks of Ingenuity Canonical Pathways results of mRNA of APP/PS1 and SAMP8 mice brain tissues. Control and model group that received oral distilled water, AEG-treated group at a dosage of 100 mg/[kg⋅d] in AEG, and the extracts were dissolved in distilled water and were given by intragastric administration once daily for 24 weeks, alcohol (AEG) extracts from G. lucidum by gavage. (A) is the increased E2F3 signaling_upstream_regulator by AEG; (B) is increased RARA signaling_upstream_regulator by AEG and (C) is the Network of different expression mRNA using IPA pathway analysis.

Candidate Homo sapiens genes, from OCR of the figure and alias matching: COBL, CTNNA3, EPHX4, FST, CENPU, E2F1, CENPA, KRT80, IL12RB2, CD53, LPL, CD44, CAV2, E2F3, LYPD1, ABLIM1, RARA, MAL2, OVOS2P, ZNF76, PTN, PENK, TP73, TNFRSF11B, S100A8, THBS1, RARB, RASD1, TH, RET, SPP1, GABPB2, PCDHA12, SYNE2, RELN, SHANK3, TACC2, JMJD1C, MYT1, RPRM, FGF13, KCNA1, PLK2, EMX1, EMILIN2, IRF5, PTPRR, GLT8D2, PRUNE2, RPP25, CDC25A, HOXB4, HOXB6, HOXB8, HOXB5, BOC, USP3, HOXB7, DNMT3B
